Receptor: HCN2
Organism: Homo sapiens
Protein name: Potassium/sodium hyperpolarization-activated cyclic nucleotide-gated channel 2

Ligands in cell-cell communication lists:
- Chloroform: listed by MetaLinksDB; metabolite inhibition; score 700